LPAR1 (lysophosphatidic acid receptor 1)
Homo sapiens, PhosphoSitePlus regulatory sites

Protein type: GPCR, family 1; Membrane protein, integral; Membrane protein, multi-pass; Receptor, GPCR
UniProt: Q92633

Modified sites with a known effect (1):
- T236 phosphorylation: FGYVRQRtMRMSRHS | domain 7tm_1 | function: activity, inhibited | PMID 18501205
